GFI1 (growth factor independent 1 transcription repressor)
Signalling relations curated in SPIKE. Organism: Homo sapiens.

- Upstream: PROX1 inhibits (-) GFI1 by translational regulation [Kirjavainen 2008, PMID 18652815]
- Upstream: POU4F3 activates (+) GFI1 by transcription regulation [Hertzano 2004, PMID 15254021]
- Upstream: ZBTB16 inhibits (-) GFI1 by transcription regulation [Doulatov 2009, PMID 19723763]
- Downstream: GFI1 activates (+) CDKN1C by translational regulation [Kirjavainen 2008, PMID 18652815]
- Downstream: GFI1 inhibits (-) BAX by transcription regulation [McGhee 2003, PMID 12874834]
- Interacts with: PICK1 (IP) [PMID 16713569]; HDAC2 (IP) [PMID 12874834]; HDAC1 (IP) [PMID 12874834]; HDAC3 (IP) [PMID 12874834]; RUNX1T1 (IP) [PMID 12874834, 16713569]; PIAS3 (IP) [PMID 16713569]; ATXN1 (IP) [PMID 16713569]